D-malate dehydrogenase [decarboxylating] (dmlA, b1800, UniProt P76251); also called D-malate degradation protein A, D-malate oxidase

Organism: Escherichia coli K-12 MG1655
EC: 1.1.1.83
Location: Cytoplasm
General function: Involved in magnesium ion binding
Specific function: Catalyzes the NAD(+)-dependent oxidative decarboxylation of D-malate into pyruvate. Is essential for aerobic growth on D- malate as the sole carbon source. But is not required for anaerobic D-malate utilization, although DmlA is expressed and active in those conditions. Appears to be not able to use L- tartrate as a substrate for dehydrogenation instead of D-malate

Pathways:
Leucine Biosynthesis (PW000811); Secondary Metabolite: Leucine biosynthesis (PW000980); Secondary Metabolites: Valine and I-leucine biosynthesis from pyruvate (PW000978); glycolate and glyoxylate degradation II (PW002021)

Metabolites:
(R)-Malate; 2-Hydroxy-3-oxosuccinate; 2-Isopropyl-3-oxosuccinate; 3-Isopropylmalate; Carbon dioxide; Glyceric acid; Hydrogen ion; Meso-Tartaric acid; NAD; NADH; Pyruvic acid; Tartaric acid

Gene Ontology:
Function: binding; catalytic activity; cation binding; ion binding; magnesium ion binding; metal ion binding; NAD or NADH binding; nucleotide binding; oxidoreductase activity; oxidoreductase activity, acting on CH-OH group of donors; oxidoreductase activity, acting on the CH-OH group of donors, NAD or NADP as acceptor; tartrate dehydrogenase activity
Process: metabolic process; oxidation reduction

References:
PMID 9278503, PMID 16738553, PMID 9097040, PMID 20233924, PMID 17088549